MNXR116045: mannuronate reductase

Reaction: D-mannonate + NAD(P) = NAD(P)H + D-mannuronate
Not balanced or not checked.
Compounds:
- D-mannonate (MNXM1045; chebi:17767), C6H11O7, charge -1, SMILES O=C([O-])[C@@H](O)[C@@H](O)[C@H](O)[C@H](O)CO
- NAD(P) (MNXM137; metacycM:NAD-P-OR-NOP), C21H25N7O14P2*, charge -1, SMILES [*]O[C@@H]1[C@H](O)[C@@H](COP(=O)([O-])OP(=O)([O-])OC[C@H]2O[C@@H]([N+]3=CC=CC(C(N)=O)=C3)[C@H](O)[C@@H]2O)O[C@H]1N1C=NC2=C(N)N=CN=C21
- NAD(P)H (MNXM162231; metacycM:NADH-P-OR-NOP), C21H26N7O14P2*, charge -2, SMILES [*]O[C@@H]1[C@H](O)[C@@H](COP(=O)([O-])OP(=O)([O-])OC[C@H]2O[C@@H](N3C=CCC(C(N)=O)=C3)[C@H](O)[C@@H]2O)O[C@H]1N1C=NC2=C1N=CN=C2N
- D-mannuronate (MNXM726851; chebi:30624), C6H9O7, charge -1, SMILES O=C[C@@H](O)[C@@H](O)[C@H](O)[C@H](O)C(=O)[O-]
EC numbers: 1.1.1.131 (mannuronate reductase)

The same reaction in each source database:
- MetaCyc MANNURONATE-REDUCTASE-RXN: NAD(P)+ + D-mannonate <=> D-mannuronate + NAD(P)H + H+
- ModelSEED rxn41540: D-Mannonate + NAD-P-OR-NOP = H+ + NADH-P-OR-NOP + D-mannuronates
